gibberellin-44 dioxygenase (3-hydroxy-3-methylglutaryl-CoA transporter, ?, UniProt Z0Z000)

Organism: not recorded
Cofactors: Fe3+

Function:
3-hydroxy-3-methylglutaryl-CoA transporter is a predicted transporter localized to the mitochondria inner membrane that is theorized to import 3-hydroxy-3-methylglutaryl-CoA into the mitochondrial matrix from the cytosol.

Reactions catalysed:
gibberellin A44 open lactone + Oxygen + Oxoglutaric acid => Gibberellin A19 + Carbon dioxide + Water + Succinic acid
Gibberellin A12 + 2-Oxoglutarate + Oxygen => Gibberellin A15 open lactone  + Succinate + Carbon dioxide
Gibberellin A53 + 2-Oxoglutarate + Oxygen => gibberellin A44 open lactone + Succinate + Carbon dioxide
2-Oxoglutarate + Oxygen + Gibberellin A15 open lactone  => Water + Succinate + Carbon dioxide + gibberellin A24
gibberellin A44 open lactone + 2-Oxoglutarate + Oxygen => Gibberellin A19 + Water + Succinate + Carbon dioxide
gibberellin A24 => gibberellin A9 + Carbon dioxide
Gibberellin A19 + 2 2-Oxoglutarate + 2 Oxygen => Gibberellin A20 + 3 Carbon dioxide + 2 Succinate + Water